microRNA: hsa-miR-125a-5p
Species: Homo sapiens
Database: miRTarBase
Content: experimentally tested microRNA to target interactions; genes are those of the organism named

Repressed targets with strong evidence (56):
- ABL2 (ABL proto-oncogene 2, non-receptor tyrosine kinase): Luciferase reporter assay, qRT-PCR, Western blot; PMID 26766902
- AKT1 (AKT serine/threonine kinase 1): qRT-PCR, Western blot; PMID 26622553
- ARID3A (AT-rich interaction domain 3A): Luciferase reporter assay, qRT-PCR, Western blot; PMID 28408353
- ARID3B (AT-rich interaction domain 3B): Immunofluorescence, qRT-PCR, Western blot (site GACAGCGUUGUCCAAUCAGGGAU, AGUCUUGAAUCAGUCCUCAGGGC); PMID 19881956
- BAK1 (BCL2 antagonist/killer 1): Flow, Luciferase reporter assay, qRT-PCR, Western blot (site CCCACACCCCAAGCCCAGAATCCCTGAGAGTCCAA); PMID 20616003
- BCL2 (BCL2 apoptosis regulator): Luciferase reporter assay, qRT-PCR, Western blot (site GGGCCUCAGGGA, GGGCCAGUCCCA); Luciferase reporter assay, qRT-PCR, Western blot, microarray; PMID 26297542, 31541355
- BCL2L12 (BCL2 like 12): Luciferase reporter assay, qRT-PCR, Western blot (site UCCACUCAGGG, UCCACAGUCCC); PMID 26297542
- CASP2 (caspase 2): Flow, Luciferase reporter assay, qRT-PCR, Western blot (site GUUUCUGUUCUGCCCCCUCAGGGA, GUUUCUGUUCUGCCCCAAGTCGAT); PMID 26962687
- CD34 (CD34 molecule): Luciferase reporter assay, Microarray, Western blot, Reporter assay;Western blot; PMID 18308931
- CDKN1A (cyclin dependent kinase inhibitor 1A): qRT-PCR, Luciferase reporter assay, Western blot; PMID 20190813
- CLEC5A (C-type lectin domain containing 5A): Luciferase reporter assay, qRT-PCR (site GCAUGAGAAAAAGAAUAUUCAGGGA, GCAUGAGAAAAAGAAUAUUGAUGAA); PMID 24216483
- CSNK2A1 (casein kinase 2 alpha 1): Luciferase reporter assay, Western blotting, qRT-PCR (site CUCGAACUUUUCAUAACUCAGGGG); PMID 35266446
- DDB2 (damage specific DNA binding protein 2): Luciferase reporter assay, Western blotting, qRT-PCR (site UGGAAACUCAGGGA); PMID 36636074
- DLL4 (delta like canonical Notch ligand 4): Flow, Immunofluorescence, Luciferase reporter assay, Western blot; PMID 27252357
- E2F3 (E2F transcription factor 3): Flow, Luciferase reporter assay, qRT-PCR, Western blot; PMID 25733534
- EDN1 (endothelin 1): Luciferase reporter assay (site UCAGGCGCCUGGCACAUUCAGGGAG, UCAGGCGCCUGGCACAUUCAAGAGUCCCTG); PMID 27106952
- EGFR (epidermal growth factor receptor): qRT-PCR, Western blot; PMID 24484870, 34081797, 31759360
- EIF4EBP1 (eukaryotic translation initiation factor 4E binding protein 1): Luciferase reporter assay, qRT-PCR, Western blot (site CGAACCCUUCCUUCCGAAUtt, GAUCAUCUAUGACCGGAAAtt); PMID 26646586
- ELAVL1 (ELAV like RNA binding protein 1): Luciferase reporter assay, Western blot (site UGUCCAAUUUCCCAGAGUCCCU); PMID 19875930
- ERBB2 (erb-b2 receptor tyrosine kinase 2): Luciferase reporter assay, Northern blot, qRT-PCR, Western blot (site CGCAGAAGCCCUGAUGUGUCCUCAGGGA); Luciferase reporter assay (site AAGCCCUGCUGUGUCCUCAGGGA, AAGCCCUGCUGUGUCCACUGCGA); Western blot, qRT-PCR; Luciferase reporter assay, qRT-PCR, Western blot (site GAUGUGUCCUCAGGGA, GAUGUGUCCACTGCG); Luciferase reporter assay, Northern blot, qRT-PCR, Western blot, Other; PMID 17110380, 21220473, 23519125, 25833836, 21935352
- ERBB3 (erb-b2 receptor tyrosine kinase 3): Luciferase reporter assay, Northern blot, qRT-PCR, Western blot (site UGUGGCACUCAGGGA); Luciferase reporter assay, Microarray, Western blot; Western blot, qRT-PCR; Luciferase reporter assay, Northern blot, qRT-PCR, Western blot, Microarray, Other; PMID 17110380, 20864407, 23519125, 21935352
- ESRRA (estrogen related receptor alpha): Luciferase reporter assay, Western blot; PMID 25266720
- FUT4 (fucosyltransferase 4): Immunohistochemistry (IHC), Immunoprecipitaion (IP), In situ hybridization, Luciferase reporter assay, RNA-seq, qRT-PCR, Western blotting (site CAUUUUUGAAUGUGUCUCAGGGA); PMID 33520365
- GALNT14 (polypeptide N-acetylgalactosaminyltransferase 14): Luciferase reporter assay, qRT-PCR, Western blot (site CUCAGGG, GAGUCCC); PMID 27133078
- HAX1 (HCLS1 associated protein X-1): Luciferase reporter assay, qRT-PCR, Western blot; PMID 27880721
- HDAC4 (histone deacetylase 4): Immunohistochemistry, Luciferase reporter assay, Western blot; PMID 25504437
- HDAC5 (histone deacetylase 5): Flow, Immunoblot, Luciferase reporter assay, qRT-PCR, Western blot; PMID 25531695
- HK2 (hexokinase 2): Luciferase reporter assay (site CUCAGGGA, GUGACCCA); PMID 22593586
- IFNG (interferon gamma): ELISA, Microarray, qRT-PCR, Western blot, silico analysis (site uauguGAUUACAAGGCUUUAUCUCAGGG); PMID 24759737
- JAK2 (Janus kinase 2): qRT-PCR, Western blot; PMID 26011312
- KLF13 (KLF transcription factor 13): ELISA, Luciferase reporter assay, qRT-PCR, Western blot (site UUCUCAGGGAUGGA, GGGUGGAGGACUCAGGGU); Luciferase reporter assay; PMID 20589685, 24151079
- LFNG (LFNG O-fucosylpeptide 3-beta-N-acetylglucosaminyltransferase): Luciferase reporter assay; PMID 23484856
- LIFR (LIF receptor subunit alpha): Luciferase reporter assay, Western blot (site UUAUCAAACAGUUGUCUCAGGGG); PMID 21788734, 25962054
- LIN28A (lin-28 RNA binding posttranscriptional regulator A): Luciferase reporter assay (site TCCTGCACTGTGTTCTCAGGTACAT, AGGTACATGAGCAATCTCAGGGATAGCC); Luciferase reporter assay, Other (site GCACUGUGUUCUCAGGUA, UACAUGAGCAAUCUCAGGGAU); PMID 16227573, 17400653
- MAPK14 (mitogen-activated protein kinase 14): Luciferase reporter assay (site UAAAGAUAAAAUAUCCUCAGGGG, UAAAGAAUUUAUAUCGAGUGGGG); PMID 28386337
- MCL1 (MCL1 apoptosis regulator, BCL2 family member): Luciferase reporter assay, qRT-PCR, Western blot (site UUCUCUCAGGGA, UUCUCAGUCCCA); Luciferase reporter assay, qRT-PCR, Western blot (site UUGUCUUACGCUUCUCUCAGGGA); PMID 26297542, 32685005
- MEG3 (maternally expressed 3): ELISA, Luciferase reporter assay, qRT-PCR, Western blot; PMID 27522004
- MMP11 (matrix metallopeptidase 11): Immunohistochemistry, Luciferase reporter assay, qRT-PCR, Western blot; PMID 22768249
- MTOR (mechanistic target of rapamycin kinase): qRT-PCR, Western blot; PMID 26622553
- NAIF1 (nuclear apoptosis inducing factor 1): Luciferase reporter assay, qRT-PCR, Western blot (site CACUGUGCCUCAGUUCUCAGGGG, CACUGUGCCUCAGUUUGUGUUAG); PMID 26719710
- NTRK3 (neurotrophic receptor tyrosine kinase 3): Luciferase reporter assay, Western blot (site UCCUACUAGGACCACAAGGGACCAAGGGAAUCAGGGA); Luciferase reporter assay; Luciferase reporter assay, Western blot, Other; PMID 17483472, 19179615, 18973228, 20026422, 21931624
- PARP4 (poly(ADP-ribose) polymerase family member 4): Immunohistochemistry (IHC), Immunoprecipitaion (IP), In situ hybridization, Luciferase reporter assay, RNA-seq, qRT-PCR, Western blotting (site GAACAGAAUACUGAAGAAUUUCUCAGGGU); PMID 33520365
- PIK3CG (phosphatidylinositol-4,5-bisphosphate 3-kinase catalytic subunit gamma): qRT-PCR, Western blot; PMID 26622553
- RAF1 (Raf-1 proto-oncogene, serine/threonine kinase): Luciferase reporter assay, qRT-PCR, Western blot; PMID 27982429
- SIRT7 (sirtuin 7): Flow, Immunoblot, Luciferase reporter assay, Microarray, Northern blot, qRT-PCR, Western blot; PMID 23079745
- SMAD2 (SMAD family member 2): Luciferase reporter assay; PMID 27388239
- SMAD4 (SMAD family member 4): Luciferase reporter assay, Western blot (site uaauugcuaguguuuucagggau); PMID 22357933
- STAT3 (signal transducer and activator of transcription 3): Immunoblot, Luciferase reporter assay, qRT-PCR, Immunohistochemistry (site UGGUUGAGCUCAGGGAAUAUGGUU, UGGUUGAGAGACUUUCAUAUGGUU); PMID 26389681
- TAFAZZIN (tafazzin, phospholipid-lysophospholipid transacylase): Luciferase reporter assay; PMID 27094723
- TNFAIP3 (TNF alpha induced protein 3): qRT-PCR, Western blot (site CAAACATTTTGCTGCTGCCTCAGGGAAAG); Luciferase reporter assay, qRT-PCR, Western blot (site AAGAAGCUCAAGGAAGCUCAGGGA, AAGAAGCUCAAGGAAGGAGACGCA); PMID 22550173, 26758190
- TP53 (tumor protein p53): Luciferase reporter assay, Northern blot, qRT-PCR, Western blot (site GACUUGUUUUAUGCUCAGGG); qRT-PCR, Western blot; Luciferase reporter assay, Northern blot, qRT-PCR, Western blot, Other; PMID 19818772, 26017674, 20542030
- TRAF6 (TNF receptor associated factor 6): Luciferase reporter assay, qRT-PCR, Western blot (site AGGGACUCUUGAUCUAAGGUGCUA); PMID 24360988
- VEGFA (vascular endothelial growth factor A): ELISA, Luciferase reporter assay, qRT-PCR, Western blot (site 5'ggGCAGGAGGAAGGAGCCUCCCUCAGGGu3', 5'ggGCAGGAGGAAGGAGCCUCCCUCUCCCu3'); PMID 26398444
- VPS51 (VPS51 subunit of GARP complex): Luciferase reporter assay; PMID 25172656
- XIRP1 (xin actin binding repeat containing 1): Luciferase reporter assay, Western blotting, RNA-seq, qRT-PCR; PMID 32716698
- ZBTB7A (zinc finger and BTB domain containing 7A): Flow, GFP reporter assay, Luciferase reporter assay, Microarray, qRT-PCR, Western blot (site acccgcacccuccuucCUCAGGGc, cccccagggaccacccCUCAGGGc); PMID 26713860

Tested and not found to be a functional target (1):
- LIF (LIF interleukin 6 family cytokine): ELISA; PMID 19011087

Weak evidence from CLASH, PMID 23622248 (83):
AGTRAP, ARHGAP12, ATP5MC2, ATP5MF, ATXN7L3, CGNL1, CLCN7, COIL, COL4A1, DIP2A, DLST, EEF1A1, EMID1, ENO1, FBXO10, FERMT1, G2E3, GGCT, GOLM2, IFT70B, IP6K1, KIAA0232, KIF6, LAMB1, LBX2,
LIN28B, LYPLA1, MACF1, MAP2K7, MAP3K1, MAT2A, MORC2, MRPL50, MT-ND6, MTNAP1, NCKIPSD, NDEL1, NIN, NME2, NNT, NPM1, OGT, OSBPL9, OTUB2, PAM, PC, PCDHGB2, PDCL3, PEG10, PGM3,
PLA2G4F, PLS3, PPP2R5E, PRC1, PREPL, RALBP1, RPL35A, RPL9, RPS2, RRP1B, SELENOW, SLFN11, SP1, SPRTN, SRGAP2, STAT2, TBC1D1, TDG, TFRC, THRAP3, TOR1AIP2, TOR4A, TPI1, TPM4, TRMT2A,
UBE2G2, UNC45A, WNK3, XPO1, YIPF4, ZDHHC9, ZMYND19, ZZEF1

Weak evidence from ELISA, PMID 20589685 (1):
- CCL5 (C-C motif chemokine ligand 5)

Weak evidence from HITS-CLIP, PMID 19536157 (9):
C1D, IPPK, ZNF177, EIF1AD, CD244, PTGS1, GPAT4, HMGCLL1, MON1B

Weak evidence from HITS-CLIP, PMID 23313552 (5):
- ASB16 (ankyrin repeat and SOCS box containing 16)
- GOLGA1 (golgin A1)
- PTBP1 (polypyrimidine tract binding protein 1)
- SMC2 (structural maintenance of chromosomes 2)
- TNFRSF10B (TNF receptor superfamily member 10b)

Weak evidence from HITS-CLIP, PMID 23706177 (1):
HRH4

Weak evidence from HITS-CLIP, PMID 23824327 (12):
BACE2, C2orf15, EIF4E, FAM174B, GJB7, HID1, KRTAP5-9, NEGR1, PANK1, PFKM, SIX1, TMEM59

Weak evidence from HITS-CLIP, PMID 24906430 (1):
LINS1

Weak evidence from HITS-CLIP, PMID 28735896 (2):
TNPO3 CPLANE2

Weak evidence from Microarray, Northern blot, PMID 16331254 (2):
MTUS1 RARA

Weak evidence from Microarray, qRT-PCR, PMID 22815788 (10):
- NIBAN2 (niban apoptosis regulator 2)
- DOCK3 (dedicator of cytokinesis 3)
- RIT1 (Ras like without CAAX 1)
- ETNK2 (ethanolamine kinase 2)
- MEGF9 (multiple EGF like domains 9)
- PRDM1 (PR/SET domain 1)
- TRPS1 (transcriptional repressor GATA binding 1)
- IL1RN (interleukin 1 receptor antagonist)
- GRHL1 (grainyhead like transcription factor 1)
- B4GALT1 (beta-1,4-galactosyltransferase 1)

Weak evidence from PAR-CLIP, PMID 20371350 (6):
ARIH2 PPP2CA LSM4 CENPP IFRD2 SLC35G1

Weak evidence from PAR-CLIP, PMID 21572407 (11):
- AFG2A (AAA ATPase AFG2A)
- ANAPC16 (anaphase promoting complex subunit 16)
- ANKRD33B (ankyrin repeat domain 33B)
- DHX33 (DEAH-box helicase 33)
- DYRK2 (dual specificity tyrosine phosphorylation regulated kinase 2)
- NUP37 (nucleoporin 37)
- PCTP (phosphatidylcholine transfer protein)
- PPP1R37 (protein phosphatase 1 regulatory subunit 37)
- SLC67A2 (solute carrier family 67 member 2)
- STOX2 (storkhead box 2)
- UBR7 (ubiquitin protein ligase E3 component n-recognin 7)

Weak evidence from PAR-CLIP, PMID 22012620 (5):
- GSS (glutathione synthetase)
- HOXD1 (homeobox D1)
- LONRF2 (LON peptidase N-terminal domain and ring finger 2)
- OPRL1 (opioid related nociceptin receptor 1)
- PLEKHG5 (pleckstrin homology and RhoGEF domain containing G5)

Weak evidence from PAR-CLIP, PMID 22100165 (3):
SEC14L3 TP53INP1 SH3BP5L

Weak evidence from PAR-CLIP, PMID 22291592 (1):
- PLXDC1 (plexin domain containing 1)

Weak evidence from PAR-CLIP, PMID 23446348 (6):
GOLGA8B, IRF4, SPHAR, RAB4A, TLCD5, ZSWIM6

Weak evidence from PAR-CLIP, PMID 23592263 (5):
REST, EHD1, TOR2A, GOLGA8A, SGPL1

Weak evidence from PAR-CLIP, PMID 24398324 (5):
- BTG2 (BTG anti-proliferation factor 2)
- NBPF11 (NBPF member 11)
- SCARB2 (scavenger receptor class B member 2)
- SEMA4C (semaphorin 4C)
- ZNF385A (zinc finger protein 385A)

Weak evidence from PAR-CLIP, PMID 26701625 (6):
COPZ1, FBXL18, MKNK2, NF2, PWWP3A, SEMA4B

Weak evidence from PAR-CLIP, PMID 27292025 (2):
- TACC2 (transforming acidic coiled-coil containing protein 2)
- TMEM63C (transmembrane protein 63C)

Weak evidence from Sequencing, PAR-CLIP, PMID 20371350 (1):
- CLDN12 (claudin 12)

Weak evidence from Sequencing, PMID 20371350 (33):
ATXN1 NR1D2 ERMP1 RBM17 CRK PUM2 ARPC5 PANX1 ZBTB10 NDUFB6 CREB5 TMEM101 OMA1 E2F7 OSTM1 YES1 SNX4 ZFAND1 TNPO2 SLC1A5 ELOB RBAK NOP16 DUSP3 PARD6B
ZNF776 ATL2 MAPK8 CORO1C PDPK1 YOD1 HOXC4 GUCD1

Weak evidence from TRAP, PMID 24510096 (2):
ZEB2, MYC

Weak evidence from qRT-PCR, PMID 24675842 (5):
- ADAM9 (ADAM metallopeptidase domain 9)
- MASP1 (MBL associated serine protease 1)
- RTN2 (reticulon 2)
- TEF (TEF transcription factor, PAR bZIP family member)
- UBE2L3 (ubiquitin conjugating enzyme E2 L3)
